EC 4.2.1.110: aldos-2-ulose dehydratase

Other names: 1,5-anhydro-D-fructose dehydratase (microthecin-forming); AUDH; pyranosone dehydratase
Class: Lyases (EC 4.-.-.-) > Carbon-oxygen lyases (EC 4.2.-.-) > Hydro-lyases (EC 4.2.1.-)
Reaction catalysed:
- 1,5-anhydro-D-fructose = microthecin + H2O
Rhea reactions: 1,5-anhydro-D-fructose = microthecin + H2O (RHEA:12100); 2-dehydro-D-glucose = cortalcerone + H2O (RHEA:75407)
Comments:
- This enzyme catalyzes two of the steps in the anhydrofructose pathway, which leads to the degradation of glycogen and starch via 1,5-anhydro-D-fructose.
- Aldose-2-uloses such as 2-dehydroglucose can also act as substrates, but more slowly.
- This is a bifunctional enzyme that acts as both a lyase and as an isomerase.
- Differs from EC 4.2.1.111, which can carry out only reaction 1, is inhibited by its product and requires metal ions for activity.
Cofactors recorded on its proteins: Zn(2+) (1)
Pathways recorded on its proteins:
- Carbohydrate metabolism; 1,5-anhydro-D-fructose degradation (1)

Swiss-Prot proteins (1 in 1 organisms):
- Phanerodontia chrysosporium (White-rot fungus) (Sporotrichum pruinosum): P84193
